Organism: Homo sapiens
Source: PhosphoSitePlus regulatory sites

Modified sites with a known effect (6):
- S14 phosphorylation: VEPPLRHsAPPSPAA | process: signaling pathway regulation | note: regulation of glycogen synthesis via R3F-PP1 signaling in astrocytoma cells | PMID 21668450
- S18 phosphorylation: LRHSAPPsPAAGEPR | process: signaling pathway regulation | note: regulation of glycogen synthesis via R3F-PP1 signaling in astrocytoma cells | PMID 21668450
- S400 phosphorylation: EEGDVPRsSPPVAFT | process: signaling pathway regulation | note: regulation of glycogen synthesis via R3F-PP1 signaling in astrocytoma cells | PMID 21668450
- S401 phosphorylation: EGDVPRSsPPVAFTE | process: signaling pathway regulation | note: regulation of glycogen synthesis via R3F-PP1 signaling in astrocytoma cells | PMID 21668450
- S420 phosphorylation: PAIRIPPsSPLCGLG | process: signaling pathway regulation | note: regulation of glycogen synthesis via R3F-PP1 signaling in astrocytoma cells | PMID 21668450
- S421 phosphorylation: AIRIPPSsPLCGLGG | process: signaling pathway regulation | note: regulation of glycogen synthesis via R3F-PP1 signaling in astrocytoma cells | PMID 21668450

Protein: PPP1R3F (protein phosphatase 1 regulatory subunit 3F)
Protein type: Membrane protein, integral; Protein phosphatase, regulatory subunit
UniProt: Q6ZSY5
